PF 3845
organism not stated, Comparative Toxicogenomics Database, MeSH C557973

Effects on cell and tissue processes:
- [PF 3845 results in decreased activity of FAAH protein] which results in increased endocannabinoid signaling pathway (PMID 29579222)
